Octoxynol
Xenopus laevis, Comparative Toxicogenomics Database, MeSH D017830

Interactions in context:
- [naphthalene co-treated with Ethylene Glycol co-treated with terics co-treated with Octoxynol] inhibits the reaction [Triiodothyronine results in increased expression of DIO3 mRNA] (PMID 33681995)
- [naphthalene co-treated with Ethylene Glycol co-treated with terics co-treated with Octoxynol] inhibits the reaction [Triiodothyronine results in increased expression of KLF9 mRNA] (PMID 33681995)
- Octoxynol inhibits the reaction [Triiodothyronine results in increased expression of KLF9 mRNA] (PMID 33681995)
- [naphthalene co-treated with Ethylene Glycol co-treated with terics co-treated with Octoxynol] inhibits the reaction [Triiodothyronine results in increased expression of THRB mRNA] (PMID 33681995)
- Octoxynol inhibits the reaction [Triiodothyronine results in increased expression of THRB mRNA] (PMID 33681995)
- [naphthalene co-treated with Ethylene Glycol co-treated with terics co-treated with Octoxynol] inhibits the reaction [Triiodothyronine results in decreased expression of TSHB mRNA] (PMID 33681995)

Effects on cell and tissue processes:
- [naphthalene co-treated with Ethylene Glycol co-treated with terics co-treated with Octoxynol] results in decreased metamorphosis, in Embryo, Nonmammalian (PMID 33681995)
- [naphthalene co-treated with Ethylene Glycol co-treated with terics co-treated with Octoxynol] affects regulation of T cell differentiation in thymus, in Embryo, Nonmammalian, Thymus Gland, Thymocytes (PMID 33681995)
- [naphthalene co-treated with Ethylene Glycol co-treated with terics co-treated with Octoxynol] results in decreased thyroid gland development, in Embryo, Nonmammalian, Thyroid Gland (PMID 33681995)
